Cytochrome c3+ (cpd00109) in ModelSEED biochemistry

formula C42H42FeN8O8R4S2, charge -1, mass 884.0; SMILES *NC(=O)[C@H](CSC(C)c1c(C)c2[n]3c1/C=c1\[nH]c(c(C(C)SC[C@H](NC(*)=O)C(=O)N*)c1C)=Cc1c(C)c(=C/CC(=O)[O-])/c([n]1[Fe+]3)=C/C1=N/C(=C\2)C(C)=C1CCC(=O)[O-])NC(*)=O

Synonyms: Ferricytochrome c; Ferricytochromec-553

KEGG C00125; BiGG ficytC, ficytc, ficytcc553

Formed in:
- H2O2 + 2 Cytochrome c2+ <=> 2 H2O + 2 Cytochrome c3+ (rxn00014, EC 1.11.1.5)
- O2 + 4 Cytochrome c2+ <=> 2 H2O + 4 Cytochrome c3+ (rxn00058, EC 1.7.2.1, 1.9.3.1)
- Cytochrome c2+ + Fe+3 <=> H+ + Cytochrome c3+ + Fe+2 (rxn03628, EC 1.9.99.1)
- O2 [inside] + 2 H+ [inside] + 4 Cytochrome c2+ [inside] <=> 2 H2O [inside] + 2 H+ [outside] + 4 Cytochrome c3+ [inside] (rxn09527)
- 0.5 O2 [inside] + 4 H+ [inside] + 2 Cytochrome c2+ [inside] <=> H2O [inside] + 4 H+ [outside] + 2 Cytochrome c3+ [inside] (rxn10043, EC 1.9.3.1)
- 0.5 O2 + 2 Cytochrome c2+ <=> H2O + 2 Cytochrome c3+ (rxn10792)
- O2 [inside] + 1.98 H+ [inside] + 4 Cytochrome c2+ [inside] <=> 1.99 H2O [inside] + 2 H+ [outside] + 4 Cytochrome c3+ [inside] + 0.005 O2- [inside] (rxn10947, EC 1.9.3.1)
- H2O2 [inside] + 2 Cytochrome c2+ [outside] <=> 2 H2O [inside] + 2 Cytochrome c3+ [outside] (rxn13687, EC 1.11.1.5)
- 0.5 O2 [inside] + 2 H+ [inside] + 2 Cytochrome c2+ [inside] <=> H2O [inside] + 2 H+ [outside] + 2 Cytochrome c3+ [inside] (rxn13688, EC 1.9.3.1)
- H2O2 + H+ + Cytochrome c2+ <=> 2 H2O + Cytochrome c3+ (rxn31382)
- 3 O2 + 8 H+ + 4 Cytochrome c2+ <=> 6 H2O + 4 Cytochrome c3+ (rxn31385)
- NH3 + Glyoxalate + H+ + Cytochrome c2+ <=> H2O + Glycine + Cytochrome c3+ (rxn31395)
- O2 [inside] + 4 H+ [inside] + 4 Cytochrome c2+ [inside] <=> 2 H2O [inside] + 4 H+ [outside] + 4 Cytochrome c3+ [inside] (rxn35347)
- O2 [inside] + 6 H+ [inside] + 4 Cytochrome c2+ [inside] <=> 2 H2O [inside] + 6 H+ [outside] + 4 Cytochrome c3+ [inside] (rxn39073)
- 2 Cytochrome c2+ + 2 NO <=> H2O + 2 Cytochrome c3+ + Nitrous oxide (rxn39261)
- 2 Cytochrome c2+ + Cytochrome-cbb-ox <=> 2 H+ + 2 Cytochrome c3+ + Cytochrome-cbb-red (rxn60859)
Consumed in:
- 2 Cytochrome c3+ + 2 H2S2O3 <=> 2 Cytochrome c2+ + Tetrathionate (rxn00023, EC 1.8.2.2)
- 2 Cytochrome c3+ + L-Lactate <=> Pyruvate + 2 Cytochrome c2+ (rxn00145, EC 1.1.2.3)
- 2 Cytochrome c3+ + D-Lactate <=> Pyruvate + 2 Cytochrome c2+ (rxn00146, EC 1.1.2.4)
- H2O + Glycine + 2 Cytochrome c3+ <=> NH3 + Glyoxalate + 2 Cytochrome c2+ (rxn00267, EC 1.4.2.1)
- H2O + Sulfite + 2 Cytochrome c3+ <=> Sulfate + H+ + 2 Cytochrome c2+ (rxn00378, EC 1.8.2.1)
- 2 Cytochrome c3+ + L-Galactono-1,4-lactone <=> L-Ascorbate + H+ + 2 Cytochrome c2+ (rxn00443, EC 1.3.2.3)
- H2O + Cytochrome c3+ + NO <=> Nitrite + Cytochrome c2+ (rxn00567, EC 1.7.2.1)
- 2 Cytochrome c3+ + D-Mannitol <=> D-Fructose + 2 Cytochrome c2+ (rxn00626, EC 1.1.2.2)
- Nitrite + Cytochrome c3+ <=> Cytochrome c2+ + Nitrate (rxn00820, EC 1.7.99.4)
- H2O + 2 Cytochrome c3+ + Taurine <=> NH3 + 2 Cytochrome c2+ + Sulfoacetaldehyde (rxn01234, EC 1.4.2.-)
- 2 Cytochrome c3+ + Ribitol <=> 2 Cytochrome c2+ + D-Ribulose (rxn01382, EC 1.1.2.2)
- AMP + H+ + Cytochrome c3+ + Selenite <=> Cytochrome c2+ + Adenylylselenate (rxn03371, EC 1.8.99.2)
- 2 H2O + NH3 + 6 Cytochrome c3+ <=> H+ + Nitrite + 6 Cytochrome c2+ (rxn03978, EC 1.7.2.2)
- 2 Cytochrome c3+ + Isethionate <=> 2 Cytochrome c2+ + Sulfoacetaldehyde (rxn04790, EC 1.1.2.-)
- 2 Cytochrome c3+ + QH2 <=> 2 Cytochrome c2+ + Q (rxn06106, EC 1.10.2.2)
- Formate + Cytochrome c3+ <=> CO2 + Cytochrome c2+ (rxn06344, EC 1.2.2.3)
- L-Ascorbate + H+ + 2 Cytochrome c3+ <=> 2 Cytochrome c2+ + Dehydroascorbate (rxn07494, EC 1.3.2.3)
- 1.5 H+ [outside] + 2 Cytochrome c3+ [outside] + Ubiquinol-6 [outside] <=> 1.5 H+ [inside] + 2 Cytochrome c2+ [outside] + Ubiquinone-6 [outside] (rxn09526)
- H+ [inside] + 2 Cytochrome c3+ [inside] + mql7 [inside] <=> 3 H+ [outside] + 2 Cytochrome c2+ [inside] + Menaquinone 7 [inside] (rxn10044, EC 1.10.2.2)
- 2 Cytochrome c3+ + QH2 <=> 2 Cytochrome c2+ + Q (rxn10811)
- 4 H+ [inside] + 2 Cytochrome c3+ [inside] + Menaquinol6 [inside] <=> 4 H+ [outside] + 2 Cytochrome c2+ [inside] + Menaquinone6 [inside] (rxn10990)
- 2 Cytochrome c3+ + Ubiquinol-8 <=> 2 Cytochrome c2+ + Ubiquinone-8 (rxn12750, EC 1.10.2.2)
- 2 Cytochrome c3+ + Lactate <=> Pyruvate + 2 Cytochrome c2+ (rxn12893)
- NADPH [inside] + H+ [inside] + 2 Cytochrome c3+ [outside] <=> NADP [inside] + 2 Cytochrome c2+ [outside] (rxn13036)
- 1.5 H+ + 2 Cytochrome c3+ + Ubiquinol-6 <=> 2 Cytochrome c2+ + Ubiquinone-9 (rxn13077)
- 2 H+ [inside] + 2 Cytochrome c3+ [outside] + D-Lactate [inside] <=> Pyruvate [inside] + 2 H+ [outside] + 2 Cytochrome c2+ [outside] (rxn13246)
- 2 H+ [inside] + 2 Cytochrome c3+ [outside] + L-Lactate [inside] <=> Pyruvate [inside] + 2 H+ [outside] + 2 Cytochrome c2+ [outside] (rxn13333)
- H2O [inside] + 2 H+ [inside] + Sulfite [inside] + 2 Cytochrome c3+ [outside] <=> Sulfate [inside] + 3 H+ [outside] + 2 Cytochrome c2+ [outside] (rxn13664)
- 4 H+ [inside] + 2 Cytochrome c3+ [inside] + Ubiquinol-8 [inside] <=> 4 H+ [outside] + 2 Cytochrome c2+ [inside] + Ubiquinone-8 [inside] (rxn13689, EC 1.10.2.2)
- 2 Cytochrome c3+ [outside] + Ubiquinol-8 [outside] <=> 2 H+ [inside] + 2 Cytochrome c2+ [outside] + Q [outside] (rxn13820)
- AMP + 2 H+ + 2 Cytochrome c3+ + Selenite <=> 2 Cytochrome c2+ + Adenylylselenate (rxn13994, EC 1.8.99.2)
- H2O + Nitrite + 2 Cytochrome c3+ <=> H+ + 2 Cytochrome c2+ + Nitrate (rxn14173, EC 1.7.99.4)
- 2 Cytochrome c3+ + Methanol <=> Formaldehyde + 2 Cytochrome c2+ (rxn14207, EC 1.1.2.7)
- 2 Cytochrome c3+ + Ribitol <=> 2 Cytochrome c2+ + alpha-D-Ribulose (rxn15275, EC 1.1.2.2)
- H+ + 2 Cytochrome c3+ + H2S <=> S + 2 Cytochrome c2+ (rxn16341, EC 1.8.2.3)
- H2O + 2 Cytochrome c3+ + Arsenite <=> H+ + 2 Cytochrome c2+ + Arsenate (rxn16629, EC 1.20.2.1, 1.20.9.1)
- H2O + 2 Cytochrome c3+ + Lupanine <=> 2 Cytochrome c2+ + 17-Hydroxylupanine (rxn16778, EC 1.17.2.2)
- Cytochrome c3+ + L-Galactono-1,4-lactone <=> L-Ascorbate + 2 H+ + Cytochrome c2+ (rxn31398)
- Cytochrome c3+ + Ubiquinol-6 <=> 2 H+ + Cytochrome c2+ + Q (rxn31429)
- L-Ascorbate + Cytochrome c3+ <=> Cytochrome c2+ + Dehydroascorbate (rxn31523)
- NADPH + H+ + 2 Cytochrome c3+ <=> NADP + 2 Cytochrome c2+ (rxn33885, EC 1.6.2.4)
- 1.5 H+ [outside] + 2 Cytochrome c3+ [outside] + Ubiquinol-8 [outside] <=> 1.5 H+ [inside] + 2 Cytochrome c2+ [outside] + Ubiquinone-8 [outside] (rxn34206)
- H+ + Cytochrome c3+ <=> Cytochrome c2+ (rxn34343)
- 2 H+ [outside] + 2 Cytochrome c3+ [outside] + Ubiquinol-8 [outside] <=> 2 H+ [inside] + 2 Cytochrome c2+ [outside] + Ubiquinone-8 [outside] (rxn35348)
- H2O [inside] + Sulfite [inside] + 2 Cytochrome c3+ [outside] <=> Sulfate [inside] + H+ [inside] + 2 Cytochrome c2+ [outside] (rxn39092, EC 1.8.2.1)
- H2O + 2 Cytochrome c3+ + N2 <=> 2 Cytochrome c2+ + Nitrous oxide (rxn39362)
- Cytochrome c3+ + PVA <=> H+ + Cytochrome c2+ + Oxidized polyvinyl alcohol (rxn39379)
- 2 Cytochrome c3+ + NA 1986 <=> 2 Cytochrome c2+ + 2-Propyn-1-al (rxn39479)
- 2 Cytochrome c3+ + Ethanol <=> Acetaldehyde + 2 Cytochrome c2+ (rxn39492)
- 2 Cytochrome c3+ + 2-Chloroethanol <=> 2 Cytochrome c2+ + 2-Chloroethanal (rxn39494)
- 5 H2O + 8 Cytochrome c3+ + H2S2O3 <=> 2 Sulfate + 3 H+ + 8 Cytochrome c2+ (rxn40040)
- H2O + 2 Cytochrome c3+ + Hydroxylamine <=> 2 H+ + Nitrite + 2 Cytochrome c2+ (rxn40053, EC 1.7.2.6)
- Cytochrome c3+ + Hydroxylamine <=> 2 H+ + Cytochrome c2+ + NO (rxn40054)
- O2 + H+ + Cytochrome c3+ + Hydroxylamine <=> H2O + Nitrite + Cytochrome c2+ (rxn40089, EC 1.7.3.6)
- 2 Cytochrome c3+ + Ubiquinol-6 <=> 2 H+ + 2 Cytochrome c2+ + Q (rxn48569, EC 1.10.2.2)
- H+ + Cytochrome c3+ + OMP Cytochrome C (Red) <=> Cytochrome c2+ + OMP Cytochrome C (Ox) (rxn60858)